Automatic matches of the figure's words to Homo sapiens gene names (unchecked): IGF1, IGF2, IGF2R, IGF1R, MTOR

Caption: Insulin like growth factor (IGF) and insulin receptor (IR) signaling system. The availability of IGF-1 and IGF-2 ligands is highly influenced by IGFBPs (IGF-binding proteins), whereas insulin has direct access to its receptor. IGF-2 can also be sequestered by IGF-2R, which does not activate downstream signaling. Tyrosine-kinase receptors, such as holo-IR, IGF-1R/IR hybrids and holo-IGF-1R phosphorylate their adaptor proteins (IRSs), by this way conducting to downstream receptor signaling activation. Phosphoinsitide 3-kinase (PI3K)—Akt—mammailian target of rapamycin (m-TOR) is a critical pathway in IGF-1R signaling. ( IGF1, 2—insulin-like growth factor 1 and 2, IGFBPs—IGF binding proteins, IR—insulin receptor, IGF-1R—insulin-like growth factor receptor-1, IGF-2R—insulin-like growth factor receptor-2, IRS—insulin receptor substrate)
Paper: Clinical development of insulin-like growth factor receptor—1 (IGF-1R) inhibitors: At the crossroad?. Andrea Gombos, et al. Invest New Drugs. 2012 Dec;30(6):2433-2442. PMC3484277, F2
Pathway figure: Insulin like growth factor (IGF) and insulin receptor (IR) signaling system
